Target: AKAP8
Organism: Homo sapiens
Identifier: O43823
Protein name: A-kinase anchor protein 8

Regulation collected from pathway and interaction resources:
1. ATR (Serine/threonine-protein kinase ATR) acts on AKAP8 [SPIKE; PMID 17478428]
2. LYN (Tyrosine-protein kinase Lyn) acts on AKAP8 [PhosphoSite, iPTMnet; PMID 25770215]
3. Signalling regulators without a cited paper, each acts on AKAP8: SRC [PhosphoSite, iPTMnet]
4. FOXP3 (Forkhead box protein P3) regulates transcription of AKAP8 [HTRIdb; PMID 20554955]
5. Phosphorylation at Tyr51 by SRC [PhosphoSite]; LYN [PhosphoSite]
6. Phosphorylation at Tyr53 by SRC [PhosphoSite]; LYN [PhosphoSite]
7. Phosphorylation at Tyr80 by SRC [PhosphoSite]; LYN [PhosphoSite]
8. Phosphorylation at Tyr146 by SRC [PhosphoSite]; LYN [PhosphoSite]
9. Phosphorylation at Tyr150 by SRC [PhosphoSite]; LYN [PhosphoSite]
10. Phosphorylation at Tyr152 by SRC [PhosphoSite]; LYN [PhosphoSite]
11. Phosphorylation at Tyr154 by SRC [PhosphoSite]; LYN [PhosphoSite]
12. Phosphorylation at Tyr170 by SRC [PhosphoSite]; LYN [PhosphoSite]
13. Phosphorylation at Tyr311 by SRC [PhosphoSite]; LYN [PhosphoSite]
14. Phosphorylation at Tyr436 by SRC [PhosphoSite]; LYN [PhosphoSite]
15. Phosphorylation at Tyr539 by SRC [PhosphoSite]; LYN [PhosphoSite]
16. Binding partners, no direction known: CCND3 [HPRD, Lit-BM-17; PMID 14641107]; DDX5 [HPRD, Lit-BM-17; PMID 11279182]; MCM2 [HPRD, Lit-BM-17; PMID 12740381]; PRKAR2A [BioGRID, HPRD, Wang; PMID 10601332, 9473338]; RELA [HPRD, NetPath, SPIKE, Wang; PMID 14743216]

Intercellular roles and location: intracellular
NetPath pathways: Tumor necrosis factor (TNF) alpha